One subsystem of Herrgård2008_MetabolicNetwork_Yeast (BioModels MODEL0072364382), a genome-scale metabolic model of Saccharomyces cerevisiae: 98 reactions.

1. adenylate kinase, EC 2.7.4.3
   AMP + ATP <-> 2 ADP  (cytoplasm)

2. adenylate kinase, mitochondrial, EC 2.7.4.3
   AMP + ATP <-> 2 ADP  (mitochondrion)

3. adenylate kinase (GTP), EC 2.7.4.3
   AMP + GTP <-> ADP + GDP  (cytoplasm)

4. adenylate kinase (GTP), EC 2.7.4.3
   AMP + GTP <-> ADP + GDP  (mitochondrion)

5. adenylate kinase (ITP), mitochondrial, EC 2.7.4.3
   AMP + ITP <-> ADP + IDP  (mitochondrion)

6. ATP diphosphohydrolase, EC 3.6.1.5
   ATP + 2 H2O <-> AMP + 2 H+ + 2 Phosphate  (cytoplasm)
   Evidence: PMID 10409709

7. ATP maintenance requirement
   ATP + H2O <-> ADP + H+ + Phosphate  (cytoplasm)

8. CMP nucleosidase
   CMP + H2O <-> Cytosine + alpha-D-Ribose 5-phosphate  (cytoplasm)

9. cytidylate kinase (CMP)
   ATP + CMP <-> ADP + CDP  (cytoplasm)

10. nucleoside-diphosphate kinase (ATP:CDP), EC 2.7.4.6
   ATP + CDP <-> ADP + CTP  (cytoplasm)

11. ribonucleoside-triphosphate reductase (CTP)
   CTP + Reduced thioredoxin <-> dCTP + H2O + Oxidized thioredoxin  (cytoplasm)

12. dCTP deaminase, EC 3.5.4.12
   dCTP + H+ + H2O <-> dUTP + Ammonium  (cytoplasm)

13. nucleoside-diphosphate kinase (ATP:dUDP), EC 2.7.4.6
   ATP + dUDP <-> ADP + dUTP  (cytoplasm)

14. ribonucleoside-triphosphate reductase (UTP)
   Reduced thioredoxin + UTP <-> dUTP + H2O + Oxidized thioredoxin  (cytoplasm)

15. ribonucleoside-triphosphate reductase (UTP)
   Reduced thioredoxin + UTP <-> dUTP + H2O + Oxidized thioredoxin  (cytoplasm)

16. ribonucleoside-diphosphate reductase (ADP), EC 1.17.4.1
   ADP + Reduced thioredoxin <-> dADP + H2O + Oxidized thioredoxin  (cytoplasm)

17. deoxyadenylate kinase
   ATP + dAMP <-> ADP + dADP  (cytoplasm)

18. nucleoside-diphosphate kinase (ATP:dADP), EC 2.7.4.6
   ATP + dADP <-> ADP + dATP  (cytoplasm)

19. ribonucleoside-triphosphate reductase (ATP)
   ATP + Reduced thioredoxin <-> dATP + H2O + Oxidized thioredoxin  (cytoplasm)

20. ribonucleoside-triphosphate reductase (ATP)
   ATP + Reduced thioredoxin <-> dATP + H2O + Oxidized thioredoxin  (cytoplasm)

21. ribonucleoside-diphosphate reductase (GDP), EC 1.17.4.1
   GDP + Reduced thioredoxin <-> dGDP + H2O + Oxidized thioredoxin  (cytoplasm)

22. nucleoside-diphosphatase (dGDP)
   dGDP + H2O <-> dGMP + H+ + Phosphate  (cytoplasm)

23. 5'-nucleotidase (dGMP)
   dGMP + H2O <-> Deoxyguanosine + Phosphate  (cytoplasm)

24. purine-nucleoside phosphorylase (Deoxyguanosine), EC 2.4.2.1
   Deoxyguanosine + Phosphate <-> 2-Deoxy-D-ribose 1-phosphate + Guanine  (cytoplasm)

25. purine-nucleoside phosphorylase (Deoxyadenosine), EC 2.4.2.1
   Deoxyadenosine + Phosphate <-> 2-Deoxy-D-ribose 1-phosphate + Adenine  (cytoplasm)

26. adenine deaminase, EC 3.5.4.4
   Adenine + H+ + H2O <-> Hypoxanthine + Ammonium  (cytoplasm)

27. hypoxanthine phosphoribosyltransferase (Hypoxanthine), EC 2.4.2.8
   Hypoxanthine + 5-Phospho-alpha-D-ribose 1-diphosphate <-> IMP + Diphosphate  (cytoplasm)

28. insosine kinase
   ATP + Inosine <-> ADP + H+ + IMP  (cytoplasm)

29. 5'-nucleotidase (IMP)
   H2O + IMP <-> Inosine + Phosphate  (cytoplasm)
   Evidence: PMID 12735798

30. Adenosine deaminase, EC 3.5.4.4
   Adenosine + H+ + H2O <-> Inosine + Ammonium  (cytoplasm)

31. purine-nucleoside phosphorylase (Inosine), EC 2.4.2.1
   Inosine + Phosphate <-> Hypoxanthine + alpha-D-Ribose 1-phosphate  (cytoplasm)

32. purine-nucleoside phosphorylase (Deoxyinosine), EC 2.4.2.1
   Deoxyinosine + Phosphate <-> 2-Deoxy-D-ribose 1-phosphate + Hypoxanthine  (cytoplasm)

33. purine-nucleoside phosphorylase (Adenosine), EC 2.4.2.1
   Adenosine + Phosphate <-> Adenine + alpha-D-Ribose 1-phosphate  (cytoplasm)

34. adenosine hydrolase, EC 3.2.2.3
   Adenosine + H2O <-> Adenine + D-Ribose  (cytoplasm)

35. adenine phosphoribosyltransferase, EC 2.4.2.7
   Adenine + 5-Phospho-alpha-D-ribose 1-diphosphate <-> AMP + Diphosphate  (cytoplasm)
   Evidence: PMID 9864350

36. gnnuc, EC 3.2.2.3
   Guanosine + H2O <-> Guanine + D-Ribose  (cytoplasm)

37. guanine deaminase, EC 3.5.4.3
   Guanine + H+ + H2O <-> Ammonium + Xanthine  (cytoplasm)
   Evidence: PMID 15565584

38. purine-nucleoside phosphorylase (Xanthosine), EC 2.4.2.1
   Phosphate + Xanthosine <-> alpha-D-Ribose 1-phosphate + Xanthine  (cytoplasm)

39. purine-nucleoside phosphorylase (Guanosine), EC 2.4.2.1
   Guanosine + Phosphate <-> Guanine + alpha-D-Ribose 1-phosphate  (cytoplasm)

40. guanine phosphoribosyltransferase, EC 2.4.2.8
   Guanine + 5-Phospho-alpha-D-ribose 1-diphosphate <-> GMP + Diphosphate  (cytoplasm)

41. guanosine kinase
   ATP + Guanosine <-> ADP + GMP + H+  (cytoplasm)

42. GTP diphosphohydrolase, EC 3.6.1.5
   GTP + 2 H2O <-> GMP + 2 H+ + 2 Phosphate  (cytoplasm)
   Evidence: PMID 10409709

43. nucleoside-diphosphatase (GDP), EC 3.6.1.5
   GDP + H2O <-> GMP + H+ + Phosphate  (cytoplasm)
   Evidence: PMID 10409709

44. 5'-nucleotidase (GMP)
   GMP + H2O <-> Guanosine + Phosphate  (cytoplasm)

45. pyrimidine-nucleoside phosphorylase (uracil)
   Phosphate + Uridine <-> alpha-D-Ribose 1-phosphate + Uracil  (cytoplasm)

46. xanthine phosphoribosyltransferase
   5-Phospho-alpha-D-ribose 1-diphosphate + Xanthine <-> Diphosphate + Xanthosine 5'-phosphate  (cytoplasm)

47. 5'-nucleotidase (XMP)
   H2O + Xanthosine 5'-phosphate <-> Phosphate + Xanthosine  (cytoplasm)

48. nucleoside-diphosphate kinase (ATP:dGDP), EC 2.7.4.6
   ATP + dGDP <-> ADP + dGTP  (cytoplasm)

49. nucleoside-triphosphatase (dGTP)
   dGTP + H2O <-> dGDP + H+ + Phosphate  (cytoplasm)

50. ribonucleoside-diphosphate reductase (GDP), EC 1.17.4.1
   GDP + Reduced thioredoxin <-> dGDP + H2O + Oxidized thioredoxin  (cytoplasm)

51. ribonucleoside-diphosphate reductase (CDP), EC 1.17.4.1
   CDP + Reduced thioredoxin <-> dCDP + H2O + Oxidized thioredoxin  (cytoplasm)

52. cytidylate kinase (dCMP)
   ATP + dCMP <-> ADP + dCDP  (cytoplasm)

53. nucleoside-diphosphate kinase (ATP:dCDP), EC 2.7.4.6
   ATP + dCDP <-> ADP + dCTP  (cytoplasm)

54. ribonucleoside-triphosphate reductase (CTP)
   CTP + Reduced thioredoxin <-> dCTP + H2O + Oxidized thioredoxin  (cytoplasm)

55. ribonucleoside-diphosphate reductase (UDP), EC 1.17.4.1
   Reduced thioredoxin + UDP <-> dUDP + H2O + Oxidized thioredoxin  (cytoplasm)

56. uridylate kinase (dUMP)
   ATP + dUMP <-> ADP + dUDP  (cytoplasm)

57. ribonucleoside-diphosphate reductase (UDP), EC 1.17.4.1
   Reduced thioredoxin + UDP <-> dUDP + H2O + Oxidized thioredoxin  (cytoplasm)

58. ribonucleoside-triphosphate reductase (GTP)
   GTP + Reduced thioredoxin <-> dGTP + H2O + Oxidized thioredoxin  (cytoplasm)

59. ribonucleoside-triphosphate reductase (GTP)
   GTP + Reduced thioredoxin <-> dGTP + H2O + Oxidized thioredoxin  (cytoplasm)

60. ribonucleoside-diphosphate reductase (ADP), EC 1.17.4.1
   ADP + Reduced thioredoxin <-> dADP + H2O + Oxidized thioredoxin  (cytoplasm)

61. ribonucleoside-diphosphate reductase (ADP), EC 1.17.4.1
   ADP + Reduced thioredoxin <-> dADP + H2O + Oxidized thioredoxin  (cytoplasm)

62. ribonucleoside-diphosphate reductase (ADP), EC 1.17.4.1
   ADP + Reduced thioredoxin <-> dADP + H2O + Oxidized thioredoxin  (cytoplasm)

63. ribonucleoside-diphosphate reductase (CDP), EC 1.17.4.1
   CDP + Reduced thioredoxin <-> dCDP + H2O + Oxidized thioredoxin  (cytoplasm)

64. dTMP kinase, EC 2.7.4.9
   ATP + dTMP <-> ADP + dTDP  (cytoplasm)

65. nucleoside-diphosphate kinase (ATP:dTDP), EC 2.7.4.6
   ATP + dTDP <-> ADP + dTTP  (cytoplasm)

66. nucleoside-diphosphatase (ADP), EC 3.6.1.5
   ADP + H2O <-> AMP + H+ + Phosphate  (cytoplasm)
   Evidence: PMID 10409709

67. nucleoside-diphosphatase (GDP), Golgi, EC 3.6.1.42
   GDP + H2O <-> GMP + H+ + Phosphate  (Golgi)

68. nucleoside-diphosphatase (UDP), EC 3.6.1.5
   H2O + UDP <-> H+ + Phosphate + UMP  (cytoplasm)
   Evidence: PMID 10409709

69. 5'-nucleotidase (UMP)
   H2O + UMP <-> Phosphate + Uridine  (cytoplasm)
   Evidence: PMID 11934891

70. UMP kinase
   ATP + UMP <-> ADP + UDP  (cytoplasm)

71. UTP diphosphohydrolase, EC 3.6.1.5
   2 H2O + UTP <-> 2 H+ + 2 Phosphate + UMP  (cytoplasm)
   Evidence: PMID 10409709

72. nucleoside-diphosphate kinase (ATP:GDP), EC 2.7.4.6
   ATP + GDP <-> ADP + GTP  (cytoplasm)

73. nucleoside-diphosphate kinase (ATP:UDP), EC 2.7.4.6
   ATP + UDP <-> ADP + UTP  (cytoplasm)

74. 5'-nucleotidase (dUMP)
   dUMP + H2O <-> Deoxyuridine + Phosphate  (cytoplasm)

75. deoxycytidine deaminase, EC 3.5.4.5
   Deoxycytidine + H+ + H2O <-> Deoxyuridine + Ammonium  (cytoplasm)

76. 5'-nucleotidase (dCMP)
   dCMP + H2O <-> Deoxycytidine + Phosphate  (cytoplasm)

77. 5'-nucleotidase (CMP)
   CMP + H2O <-> Cytidine + Phosphate  (cytoplasm)
   Evidence: PMID 11934891

78. cytidine kinase (GTP), EC 2.7.1.48
   Cytidine + GTP <-> CMP + GDP + H+  (cytoplasm)

79. 5'-nucleotidase (dTMP)
   dTMP + H2O <-> Phosphate + Thymidine  (cytoplasm)

80. 5'-nucleotidase (dAMP)
   dAMP + H2O <-> Deoxyadenosine + Phosphate  (cytoplasm)

81. Deoxyadenosine deaminase, EC 3.5.4.4
   Deoxyadenosine + H+ + H2O <-> Deoxyinosine + Ammonium  (cytoplasm)

82. 5'-nucleotidase (AMP)
   AMP + H2O <-> Adenosine + Phosphate  (cytoplasm)

83. adenosine kinase, EC 2.7.1.20
   Adenosine + ATP <-> ADP + AMP + H+  (cytoplasm)

84. nucleoside-triphosphatase (GTP)
   GTP + H2O <-> GDP + H+ + Phosphate  (cytoplasm)

85. ribonucleoside-diphosphate reductase, nuclear, EC 1.17.4.1
   ADP + Reduced thioredoxin <-> dADP + H2O + Oxidized thioredoxin  (nucleus)

86. ribonucleoside-diphosphate reductase, nuclear, EC 1.17.4.1
   ADP + Reduced thioredoxin <-> dADP + H2O + Oxidized thioredoxin  (nucleus)

87. ribonucleoside-diphosphate reductase, nuclear, EC 1.17.4.1
   ADP + Reduced thioredoxin <-> dADP + H2O + Oxidized thioredoxin  (nucleus)

88. ribonucleoside-diphosphate reductase, nuclear, EC 1.17.4.1
   ADP + Reduced thioredoxin <-> dADP + H2O + Oxidized thioredoxin  (nucleus)

89. ribonucleoside-diphosphate reductase (GDP), nuclear, EC 1.17.4.1
   GDP + Reduced thioredoxin <-> dGDP + H2O + Oxidized thioredoxin  (nucleus)

90. ribonucleoside-diphosphate reductase (GDP), nuclear, EC 1.17.4.1
   GDP + Reduced thioredoxin <-> dGDP + H2O + Oxidized thioredoxin  (nucleus)

91. ribonucleoside-diphosphate reductase (CDP), nuclear, EC 1.17.4.1
   CDP + Reduced thioredoxin <-> dCDP + H2O + Oxidized thioredoxin  (nucleus)

92. ribonucleoside-diphosphate reductase (CDP), nuclear, EC 1.17.4.1
   CDP + Reduced thioredoxin <-> dCDP + H2O + Oxidized thioredoxin  (nucleus)

93. ribonucleoside-diphosphate reductase (UDP), nuclear, EC 1.17.4.1
   Reduced thioredoxin + UDP <-> dUDP + H2O + Oxidized thioredoxin  (nucleus)

94. uridylate kinase (dUMP), nuclear
   ATP + dUMP <-> ADP + dUDP  (nucleus)

95. ribonucleoside-diphosphate reductase (UDP), nuclear, EC 1.17.4.1
   Reduced thioredoxin + UDP <-> dUDP + H2O + Oxidized thioredoxin  (nucleus)

96. UMP kinase, nuclear
   ATP + UMP <-> ADP + UDP  (nucleus)

97. adenylate kinase (ITP), EC 2.7.4.3
   AMP + ITP <-> ADP + IDP  (cytoplasm)

98. nucleoside-diphosphate kinase (ATP:IDP), EC 2.7.4.6
   ATP + IDP <-> ADP + ITP  (cytoplasm)

Subsystem: Nucleotide Salvage Pathway